An enzyme

[Reaction]
GDP-6-deoxy-alpha-D-talose + NAD(P)+ = GDP-4-dehydro-alpha-D-rhamnose + NAD(P)H + H+

[Reactions in KEGG]
GDP-6-deoxy-D-talose + NAD+ <=> GDP-4-dehydro-6-deoxy-D-mannose + NADH + H+ (R03396)
GDP-6-deoxy-D-talose + NADP+ <=> GDP-4-dehydro-6-deoxy-D-mannose + NADPH + H+ (R03398)

[Substrates]
GDP-6-deoxy-alpha-D-talose; NAD+; NADP+

[Products]
GDP-4-dehydro-alpha-D-rhamnose; NADH; NADPH; H+

[Pathways]
Fructose and mannose metabolism (map00051)
O-Antigen nucleotide sugar biosynthesis (map00541)
Metabolic pathways (map01100)

Name of this enzyme: GDP-6-deoxy-D-talose 4-dehydrogenase
EC 1.1.1.135
Class: Oxidoreductases > Acting on the CH-OH group of donors > With NAD+ or NADP+ as acceptor
Systematic name: GDP-6-deoxy-alpha-D-talose:NAD(P)+ 4-oxidoreductase
Also called: guanosine diphospho-6-deoxy-D-talose dehydrogenase; GDP-6-deoxy-D-talose:NAD(P)+ 4-oxidoreductase

[Orthologs]
GDP-6-deoxy-D-talose 4-dehydrogenase (tld, K22252)

[History]
EC 1.1.1.135 created 1972, modified 1976

[References]
MARKOVITZ A. BIOSYNTHESIS OF GUANOSINE DIPHOSPHATE D-RHAMNOSE AND GUANOSINE DIPHOSPHATE D-TALOMETHYLOSE FROM GUANOSINE DIPHOSPHATE ALPHA-D-MANNOSE. J Biol Chem 239:2091-8 (1964) PMID:14209931
